Equation: (2E,6E)-farnesyl diphosphate + H2O = avermitilol + diphosphate
Left side:
- (2E,6E)-farnesyl diphosphate [2-trans,6-trans-farnesyl diphosphate(3−)]: CHEBI:175763; formula C15H25O7P2, charge -3; SMILES CC(C)=CCC/C(C)=C/CC/C(C)=C/COP(=O)([O-])OP(=O)([O-])[O-]
- H2O [water]: CHEBI:15377; formula H2O, charge 0; SMILES O
Right side:
- avermitilol: CHEBI:63702; formula C15H26O, charge 0; SMILES C[C@@H]1CC[C@H](O)[C@@]2(C)CC[C@@H]3[C@H]([C@H]12)C3(C)C
- diphosphate [diphosphate(3−)]: CHEBI:33019; formula HO7P2, charge -3; SMILES O=P([O-])([O-])OP(=O)([O-])O
Reaction SMILES (left to right): CC(C)=CCC/C(C)=C/CC/C(C)=C/COP(=O)([O-])OP(=O)([O-])[O-].[H]O[H]>>[H][C@@]12[C@H](C)CC[C@H](O)[C@@]1(C)CC[C@@H]1[C@H]2C1(C)C.O=P([O-])([O-])OP(=O)([O-])O
Status: approved, chemically balanced.

Enzymes curated in Swiss-Prot (1 proteins, 1 organisms):
- Streptomyces avermitilis (strain ATCC 31267 / DSM 46492 / JCM 5070 / NBRC 14893 / NCIMB 12804 / NRRL 8165 / MA-4680): tpc1 (Q82RR7; experimental; PMID:20536237)

Literature: PMID:20536237

Enzyme classification: EC 4.2.3.96, avermitilol synthase
Cross-references: MetaCyc RXN-12831; KEGG R09896
Rhea entry RHEA:32023.
